MNXR130484: reaction in the MetaNetX namespace

Reaction: IFNRJ2_activated + STAT1 = ((IFNRJ2_activated)(STAT1))
Not balanced or not checked.
Compounds:
- IFNRJ2_activated (MNXM162758; sabiorkM:26542)
- STAT1 (MNXM162868; sabiorkM:26517)
- ((IFNRJ2_activated)(STAT1)) (MNXM163923; sabiorkM:26518)

The same reaction in each source database:
- SABIO-RK 11406: STAT1 + IFNRJ2_activated = ((IFNRJ2_activated)(STAT1))
